butane monooxygenase hypothetical assembly protein
KEGG ortholog K21322
Symbol: bmoD

[Reactions catalysed]
* Butane + NADH + H+ + Oxygen <=> 1-Butanol + NAD+ + H2O (R11448)

[Pathways]
* Butanoate metabolism (map00650)
* Metabolic pathways (map01100)
* Microbial metabolism in diverse environments (map01120)
* Degradation of aromatic compounds (map01220)

[References]
* Sluis MK et al. Molecular analysis of the soluble butane monooxygenase from 'Pseudomonas butanovora'. Microbiology 148:3617-29 (2002) doi:10.1099/00221287-148-11-3617
